tripartite motif-containing protein 28
KEGG ortholog K08882
Symbol: TRIM28, TIF1B
EC: 2.3.2.27

Diseases:
Nephroblastoma (H02301)

Functional classification:
KEGG Orthology (KO) > Brite Hierarchies > Protein families: metabolism > Protein kinases
KEGG Orthology (KO) > Brite Hierarchies > Protein families: genetic information processing > Ubiquitin system
Enzymes > 2. Transferases > 2.3  Acyltransferases > 2.3.2  Aminoacyltransferases > 2.3.2.27  RING-type E3 ubiquitin transferase
Protein kinases > Serine/threonine kinases: Other > TIF1 family [OT]
Ubiquitin system > Ubiquitin ligases (E3) > Single Ring-finger type E3 > TRIM/RBCC proteins

Genes in model organisms:
Homo sapiens (human): TRIM28
Mus musculus (house mouse): Trim28
Rattus norvegicus (rat): Trim28

References:
Agata Y et al. Two novel Kruppel-associated box-containing zinc-finger proteins, KRAZ1 and KRAZ2, repress transcription through functional interaction with the corepressor KAP-1 (TIF1beta/KRIP-1). J Biol Chem 274:16412-22 (1999) doi:10.1074/jbc.274.23.16412
